MNXR162857: Triacylglycerol acylhydrolase (14:0/20:5(5Z,8Z,11Z,14Z,17Z)/16:1(9Z))

Reaction: 1,2-Diacyl-sn-glycerol(14:0/20:5(5Z,8Z,11Z,14Z,17Z)) + (9Z)-hexadecenoate = Triacylglycerol (14:0/20:5(5Z,8Z,11Z,14Z,17Z)/16:1(9Z)) + H2O
Not balanced or not checked.
Compounds:
- 1,2-Diacyl-sn-glycerol(14:0/20:5(5Z,8Z,11Z,14Z,17Z)) (MNXM1091508; biggM:12dgr140205n3)
- (9Z)-hexadecenoate (MNXM1107900; chebi:32372), C16H29O2, charge -1, SMILES CCCCCC/C=C\CCCCCCCC(=O)[O-]
- Triacylglycerol (14:0/20:5(5Z,8Z,11Z,14Z,17Z)/16:1(9Z)) (MNXM1094164; biggM:tag140205n31619Z)
- H2O (WATER; mnx:WATER), H2O, charge 0, SMILES [H]O[H]

The same reaction in each source database:
- BiGG TAGAH_MYRS_EPA_HDE_c (Triacylglycerol acylhydrolase (14:0/20:5(5Z,8Z,11Z,14Z,17Z)/16:1(9Z))): H+ + Hexadecenoate (n-C16:1) + 1,2-Diacyl-sn-glycerol(14:0/20:5(5Z,8Z,11Z,14Z,17Z)) = H2O H2O + Triacylglycerol (14:0/20:5(5Z,8Z,11Z,14Z,17Z)/16:1(9Z))
